Source: MiMeDB, the Microbial Metabolites Database

Reactions (main precursor => main product):
Uridine diphosphate-N-acetylglucosamine => Uridine 5'-diphosphate; enzyme: UDP-N-acetylglucosamine--N-acetylmuramyl-(pentapeptide) pyrophosphoryl-undecaprenol N-acetylglucosamine transferase; found in 1 microbe, among them Escherichia coli; source PathBank

Reaction type: Transfer of UDP-N-acetylglucosamine--N-acetylmuramyl-(pentapeptide) pyrophosphoryl-undecaprenol N-acetylglucosamine